(22alpha)-hydroxy-sitosterol (cpd24744) in ModelSEED biochemistry

formula C29H50O2, charge 0, mass 430.0; SMILES CC[C@H](C[C@H](O)[C@@H](C)[C@H]1CC[C@H]2[C@@H]3CC=C4C[C@@H](O)CC[C@]4(C)[C@H]3CC[C@]12C)C(C)C; InChIKey YCZQDKIUGZGCAN-REJZWNMHSA-N

Synonyms: (1R,3aS,3bS,7S,9aR,9bS,11aS)-1-[(2S,3S,5R)-5-ethyl-3-hydroxy-6-methylheptan-2-yl]-9a,11a-dimethyl-2,3,3a,3b,4,6,7,8,9,9a,9b,10,11,11a-tetradecahydro-1H-cyclopenta[a]phenanthren-7-ol; (22S)-22-hydroxy-sitosterol; (22S)-22-hydroxysitosterol; (22S)-stigmast-5-ene-3beta,22-diol; 22-OH-SIT; 22-OH-sitosterol; 22S-hydroxysitosterol; stigmast-5-en-3beta,22S-diol

MetaCyc CPD-7190; ChEBI 187980

Formed in:
- NADPH + O2 + H+ + Sitosterol => H2O + NADP + (22alpha)-hydroxy-sitosterol (rxn24493, EC 1.14.13.-)
- NADPH + O2 + Sitosterol => NADP + (22alpha)-hydroxy-sitosterol (rxn30932)
- O2 + Sitosterol + Reduced flavin <=> H2O + H+ + Flavin + (22alpha)-hydroxy-sitosterol (rxn43145)
- O2 + Sitosterol + reduced [NADPH--hemoprotein reductase] <=> H2O + H+ + (22alpha)-hydroxy-sitosterol + oxidized [NADPH--hemoprotein reductase] (rxn56848)